Pathway figure: The main findings
Paper: TLR2 regulates angiotensin II-induced vascular remodeling and EndMT through NF-κB signaling. Ke Lin, et al. Aging (Albany NY). 2021 Jan 31;13(2):2553-2574. PMC7880316, F6
Text mining of the figure suggests these Homo sapiens genes: TLR2, NFKB1, NFKB2, REL, RELA, RELB, NFKBIA

Caption: Schematic illustration of the main findings. Ang II potentially engages TLR2 signaling pathway to activate NF-κB in vascular endothelial cells. NF-κB orchestrates the induction of EndMT transcription factors to reduce endothelial phenotype makeup and increase mesenchymal genes. In addition to regulating cell phenotype change, NF-κB increases the expression of extracellular matrix proteins. Ang II may cause the production and release of paracrine factors which may further facilitate EndMT in a TLR2-independent manner. Dotted lines indicate putative mechanisms where direct evidence of the underlying phenomenon is needed. These putative mechanisms include evidence that Ang II directly engages TLR2 and receptors or sensors involved in detecting and responding to Ang II-generated paracrine factors.
